# Gnididilatin
KEGG compound C09101

## Properties
* Formula: C37H48O10
* Exact mass: 652.3247
* Mol weight: 652.77

## Classification
* Phytochemical compounds > Terpenoids > Diterpenoids (C20) > Daphnanes

## Cross-references
* CAS: 60195-69-9
* PubChem: 11293
* ChEBI: 5513
* KNApSAcK: C00003432
* J-GLOBAL: J37.145I
